Hydroxyurea
Mus musculus, Comparative Toxicogenomics Database, MeSH D006918

Hydroxyurea results in increased expression of mRNA:
- Agtr1b, Apaf1, Atm, Bbc3, Bik, Casp7, Ccne1, Ccng1, Cdkn1a, Cdkn2b, Dapk1, Ddit4l, Eda2r, Eva1c, Foxo1, Gadd45a, Kat2b, Ltb4r1, P2ry6, Perp, Pidd1, Pmaip1, Pml, Prrg4, Ptprv, Rb1, Svop, Tap1, TNFRSF10A, Trp53inp1, Zfp365, Zfp750 (PMID 27208086)
- Ccng2, Cdc25a, Cdkn1c, Ercc5, Fkbp3, Ier3, Itih2, Klrb1a, Mgmt, Mpg, Nudt12, Prl2b1, Rab34, Rras, Trim68, Zfp385a (PMID 12929121)
- Bax, Fas, Fasl, Mdm2 (PMID 16356682)
- Bscl2, Srxn1 (PMID 22003191)
- Cyp26a1, Fgf8 (PMID 29990529)
- Trp73 (PMID 29228353)

Hydroxyurea results in decreased expression of mRNA:
- Bmi1, Ccne2, Ces3a, Chchd3, Chek1, Cideb, Cpb2, D1Ertd692, Kras, Mad2l1, Myb, Nampt, Nek3, Neurod4, Nop58, Nus1, Pklr, Ppp1r12a, Psip1, Rad23a, Ran, Rnf19a, Rpl22l1, Top1, Xrcc5, Zfp429, Zfp52 (PMID 12929121)
- Hoxb9, Hoxc6, Tbx6, Wnt3a (PMID 29990529)
- Prl8a2 (PMID 22403396)
- Trp63 (PMID 29228353)

Hydroxyurea results in increased mutagenesis of gene:
- Atp6v1f, Bpnt1, Cdk5rap1, Cradd, Cxcr1, Dlgap1, Dym, Ech1, Galnt16, Grb14, Hesx1, Kif3b, Mad2l2, Mipol1, Prune1, Rara, Rbm4, Rfx4, Slc16a12, Spink4, Trgj2, Tmem69, Ubac2, Xrcc5 (PMID 16868089)

Hydroxyurea results in increased expression of protein:
- Casp3, Casp8, Casp9, Fas, Fasl (PMID 26399158)
- Trp53inp1 (PMID 27208086)

Hydroxyurea results in decreased expression of protein:
- Ccnb1, Ccnd1, Cdk4 (PMID 16356682)

Hydroxyurea affects the localization of protein:
- Gapdh (PMID 20889679)
- Tbpl1 (PMID 17085973)
- Tpp2 (PMID 20643100)

Hydroxyurea results in increased cleavage of protein:
- Casp3 (PMID 23696560)
- Stk4 (PMID 29228353)

Hydroxyurea affects the expression of mRNA:
- Col1a2, Runx2 (PMID 24704097)

Hydroxyurea results in decreased activity of protein:
- Gapdh (PMID 20889679)
- Rrm2 (PMID 22403396)

Hydroxyurea affects the expression of protein:
- Il13 (PMID 15927844)
- Mdm2 (PMID 16356682)

Hydroxyurea results in increased phosphorylation of protein:
- H2ax (PMID 29228353)

Interactions in context:
- Hydroxyurea promotes the reaction [4-hydroxy-2-nonenal binds to ALDOA protein] (PMID 20889679)
- Selegiline promotes the reaction [Hydroxyurea results in increased cleavage of CASP3 protein] (PMID 23696560)
- TRP53 gene mutant form inhibits the reaction [Hydroxyurea results in increased cleavage of CASP3 protein] (PMID 29228353)
- TRP53 gene mutant form inhibits the reaction [Hydroxyurea results in increased expression of CDKN1A mRNA] (PMID 29228353)
- TRP53 gene mutant form inhibits the reaction [Hydroxyurea results in increased expression of FAS mRNA] (PMID 29228353)
- Hydroxyurea results in increased expression of and results in increased activity of FOS protein (PMID 15772364)
- Hydroxyurea affects the metabolism of and results in decreased activity of and affects the localization of GAPDH protein (PMID 23696560)
- Hydroxyurea promotes the reaction [4-hydroxy-2-nonenal binds to GAPDH protein] (PMID 20889679)
- [Hydroxyurea promotes the reaction [4-hydroxy-2-nonenal binds to GAPDH protein]] which results in decreased activity of GAPDH protein (PMID 20889679)
- [Hydroxyurea results in increased abundance of Free Radicals] promotes the reaction [4-hydroxy-2-nonenal binds to GAPDH protein] (PMID 23696560)
- Selegiline inhibits the reaction [Hydroxyurea affects the localization of GAPDH protein] (PMID 23696560)
- Hydroxyurea promotes the reaction [4-hydroxy-2-nonenal binds to GOT2 protein] (PMID 20889679)
- TRP53 gene mutant form inhibits the reaction [Hydroxyurea results in increased phosphorylation of H2AX protein] (PMID 29228353)
- TRP53 gene mutant form inhibits the reaction [Hydroxyurea results in increased expression of PMAIP1 mRNA] (PMID 29228353)
- TRP53 gene mutant form inhibits the reaction [Hydroxyurea results in increased expression of RB1 mRNA] (PMID 29228353)
- SLC14A1 protein affects the transport of Hydroxyurea (PMID 17506977)
- TRP53 gene mutant form inhibits the reaction [Hydroxyurea results in increased cleavage of STK4 protein] (PMID 29228353)
- Hydroxyurea results in increased expression of and results in increased phosphorylation of TRP53 protein (PMID 16356682, 29228353)
- Hydroxyurea results in increased phosphorylation of and results in increased activity of and affects the localization of TRP53 protein (PMID 27208086)
- TRP53 affects the susceptibility to Hydroxyurea (PMID 29228353)
- TRP53 gene mutant form inhibits the reaction [Hydroxyurea results in increased expression of TRP53INP1 mRNA] (PMID 29228353)
- TRP53 gene mutant form inhibits the reaction [Hydroxyurea results in increased expression of TRP73 mRNA] (PMID 29228353)

Effects on cell and tissue processes:
- Hydroxyurea results in decreased antral ovarian follicle growth, in Ovarian Follicle, Cells, Cultured (PMID 28486587)
- Hydroxyurea results in increased apoptotic process, in Ovarian Follicle, Cells, Cultured (PMID 28486587)
- Hydroxyurea affects ATP metabolic process, in Ovarian Follicle, Cells, Cultured (PMID 28486587)
- [Hydroxyurea affects ATP metabolic process] which results in decreased abundance of Adenosine Triphosphate, in Ovarian Follicle, Cells, Cultured (PMID 28486587)
- Hydroxyurea affects cardiac muscle cell differentiation, in Embryonic Stem Cells (PMID 24704097)
- Hydroxyurea results in decreased cell population proliferation, in Embryonic Structures (PMID 25527867)
- Hydroxyurea results in increased cellular response to DNA damage stimulus, in Embryonic Structures (PMID 25527867)
- Hydroxyurea results in decreased embryonic morphogenesis, in Embryonal Carcinoma Stem Cells, Embryoid Bodies (PMID 29990529)
- Hydroxyurea results in increased negative regulation of cell population proliferation, in Embryonal Carcinoma Stem Cells, Embryoid Bodies (PMID 29990529)
- Hydroxyurea results in increased negative regulation of DNA replication, in Embryonal Carcinoma Stem Cells, Cell Line (PMID 29990529)
- Hydroxyurea results in increased positive regulation of apoptotic process, in Testis (PMID 26399158)
- Hydroxyurea results in increased positive regulation of DNA damage response, signal transduction by p53 class mediator, in Embryo, Mammalian (PMID 27208086, 29228353)
- TRP53 gene mutant form inhibits the reaction [Hydroxyurea results in increased positive regulation of DNA damage response, signal transduction by p53 class mediator], in Embryo, Mammalian (PMID 29228353)
- Hydroxyurea affects regulation of gastrulation, in Embryoid Bodies, Embryonal Carcinoma Stem Cells (PMID 28184906)
